RHEA:41748: a 1,2-diacyl-3-O-(beta-D-galactosyl)-sn-glycerol + 3'-phosphoadenylyl sulfate = 1,2-diacyl-3-(3-O-sulfo-beta-D-galactosyl)-sn-glycerol + adenosine 3',5'-bisphosphate + H(+)

Left side:
- a 1,2-diacyl-3-O-(beta-D-galactosyl)-sn-glycerol [1,2-diacyl-3-β-D-galactosyl-sn-glycerol]: CHEBI:17615; formula C11H16O10R2, charge 0; SMILES [1*]C(=O)OC[C@H](CO[C@@H]1O[C@H](CO)[C@H](O)[C@H](O)[C@H]1O)OC([2*])=O
- 3'-phosphoadenylyl sulfate [3'-phosphonato-5'-adenylyl sulfate(4−)]: CHEBI:58339; formula C10H11N5O13P2S, charge -4; SMILES Nc1ncnc2c1ncn2[C@@H]1O[C@H](COP(=O)([O-])OS(=O)(=O)[O-])[C@@H](OP(=O)([O-])[O-])[C@H]1O
Right side:
- 1,2-diacyl-3-(3-O-sulfo-beta-D-galactosyl)-sn-glycerol [1,2-diacyl-3-(3-O-sulfo-β-D-galactosyl)-sn-glycerol(1−)]: CHEBI:157618; formula C11H15O13SR2, charge -1; SMILES *C(=O)OC[C@H](CO[C@@H]1O[C@H](CO)[C@H](O)[C@H](OS(=O)(=O)[O-])[C@H]1O)OC(*)=O
- adenosine 3',5'-bisphosphate [adenosine 3',5'-bismonophosphate(4−)]: CHEBI:58343; formula C10H11N5O10P2, charge -4; SMILES Nc1ncnc2c1ncn2[C@@H]1O[C@H](COP(=O)([O-])[O-])[C@@H](OP(=O)([O-])[O-])[C@H]1O
- H(+) [hydron]: CHEBI:15378; formula H, charge 1; SMILES [H+]
Reaction SMILES (left to right): [1*]C(=O)OC[C@H](CO[C@@H]1O[C@H](CO)[C@H](O)[C@H](O)[C@H]1O)OC([2*])=O.NC1=NC=NC2=C1N=CN2[C@@H]1O[C@H](COP(=O)([O-])OS(=O)(=O)[O-])[C@@H](OP(=O)([O-])[O-])[C@H]1O>>*C(=O)OC[C@H](CO[C@@H]1O[C@H](CO)[C@H](O)[C@H](OS(=O)(=O)[O-])[C@H]1O)OC(*)=O.NC1=NC=NC2=C1N=CN2[C@@H]1O[C@H](COP(=O)([O-])[O-])[C@@H](OP(=O)([O-])[O-])[C@H]1O.[H+]
Status: approved, chemically balanced.

Enzymes curated in Swiss-Prot (3 proteins, 3 organisms):
- Homo sapiens (Human): GAL3ST1, Galactosylceramide sulfotransferase (Q99999; physiological direction left-to-right; experimental; PMID:8830034)
- Bos taurus (Bovine): GAL3ST1, Galactosylceramide sulfotransferase (A6QNK1; physiological direction left-to-right; by similarity)
- Mus musculus (Mouse): Gal3st1, Galactosylceramide sulfotransferase (Q9JHE4; physiological direction left-to-right; by similarity)

Literature: PMID:8830034
